Ligand: cerivastatin
Type: synthetic organic, approved drug

Targets:
- hydroxymethylglutaryl-CoA reductase [HMGCR] (inhibitor, competitive; pKi 8.2; human; PMID 16128575)
- hydroxymethylglutaryl-CoA reductase [Hmgcr] (inhibitor, competitive; pIC50 8.4; rat; PMID 11256847)
- hydroxymethylglutaryl-CoA reductase [HMGCR] (inhibitor, competitive; pIC50 8.0; human; PMID 15686906)